IL1R1
Type: protein
Organism: Homo sapiens
Identifier: P14778
Protein name: Interleukin-1 receptor type 1

Curated causal relations that act on it:
1. IL1A (Interleukin-1 alpha) up-regulates the activity of IL1R1 by binding.
  Evidence (PMID 9565970; Homo sapiens, brain cancer cell): Il-1ri is responsible for il-1 signaling
  Evidence (PMID 7964161; Homo sapiens, monocyte): Interleukin-1 receptor (il-1r) is a cytokine receptor which binds interleukin 1.
2. IL1B (Interleukin-1 beta) up-regulates the activity of IL1R1 by binding.
  Evidence (PMID 24166242; Homo sapiens, macrophage): Pro-IL-1beta, mIL-1beta and mIL-beta all bind to IL-1RI, which recruits the IL-1 receptor accessory protein (IL-1RAcP) as a co-receptor.
3. IL1B (Interleukin-1 beta) up-regulates IL1R1 by binding.
  Evidence (PMID 9625767; Homo sapiens, skin): Il-1 binding to its receptor triggers a cascade of signaling events, including activation of the stress-activated mitogen-activated protein (map) kinases, c-jun nh2-terminal kinase (jnk) and p38 map kinase, as well as transcription factor nuclear factor kappab (nf-kappab).
4. IL1RAP (Interleukin-1 receptor accessory protein) up-regulates IL1R1 by binding.
  Evidence (PMID 12530978; Homo sapiens): Here we report that the soluble form of the il-1 receptor accessory protein (acp) increases the affinity of binding of human il-1alpha and il-1beta to the soluble human type ii il-1 receptor by approximately 100-fold,
5. IRAK2 (Interleukin-1 receptor-associated kinase-like 2) up-regulates the activity of IL1R1 by binding.
  Evidence (PMID 35486320; Homo sapiens, HEK-293 cell): Two additional proximal mediators were identified that are required for IL-1R–induced NF-κB activation: IRAK-2, a Pelle family member, and MyD88, a death domain–containing adapter molecule. IRAK-2 preferentially bound IL-1RI. A truncated version of IRAK-2 that lacked the first 96 amino acids [IRAK-2(97-590)] did not associate with IL-1RI, which suggests that the NH2-terminal segment docks with the cytoplasmic domain of IL-1RI.
6. IL1RN (Interleukin-1 receptor antagonist protein) down-regulates the activity of IL1R1 by binding.
  Evidence (PMID 2876877; Homo sapiens): Homozygous truncating mutations result in lack of secreted interleukin-1–receptor antagonist protein, which inhibits the proinflammatory cytokines interleukin-1α and interleukin-1β
7. TRAF6 (TNF receptor-associated factor 6) destabilizes IL1R1 by ubiquitination.
  Evidence (PMID 19232518; Homo sapiens): We found that of all TRAFs and E3 ligases examined, TRAF6 preferentially ubiquitinated IL-1R1.